Hedgehog signaling pathway
Roles of the Hedgehog Signaling Pathway in Epidermal and Hair Follicle Development, Homeostasis, and Cancer. Yoshinori Abe, et al. J Dev Biol. 2017 Dec;5(4):12. PMC5831796, F1

The Hedgehog signaling pathway. (A) In the absence of Hedgehog (HH) ligand, Patched (PTCH) blocks the ciliary localization of Smoothened (SMO), and a repressor form of GLI (mainly GLI3R) suppresses the induction of GLI target genes. (B) Signaling is activated in the presence of HH ligand. The binding of HH ligand to PTCH prevents PTCH inhibition of SMO, and SMO then interacts with the Ellis van Creveld Syndrome (EVC)–EVC2 complex and translocates into primary cilia to be fully activated. SMO then activates GLI family transcription factors, mainly GLI2. GLI2 up-regulates the expression of GLI1, as well as GLI target genes. GLI1 is also activated downstream of SMO. Activated GLI2 (GLI2A) and GLI1 further upregulate the expression of various GLI target genes. This figure has been adapted from our previous work [].

Possible Homo sapiens genes, matched automatically to the figure's text: EVC, SMO, GSK3B, GLI3, GLI1, SUFU, GLI2, GAS1, BOC
